Pathway figure: Differentially expressed genes between young and aged tibiae are significantly enriched for ECM-receptor interactions, TCA cycle and cell cycle pathway components
Paper: Old age and the associated impairment of bones' adaptation to loading are associated with transcriptomic changes in cellular metabolism, cell-matrix interactions and the cell cycle. Gabriel L. Galea, et al. Gene. 2017 Jan 30;599:36-52. PMC5139832, Fig. 3
Possible Homo sapiens genes, matched automatically to the figure's text: DLAT, CS, ACO1, MDH2, IDH3G, SUCLG1, SDHA, SUCLA2, OGDH, CDC25A, CDC25B, CDK1, CDK6, CDK4, CDK2, CDH1, MYT1, DBF4, CDC6, CDC7, E2F4, E2F1, ORC6, ORC5

Caption: Differentially expressed genes between young and aged tibiae are significantly enriched for ECM-receptor interactions, TCA cycle and cell cycle pathway components. KEGG pathway analysis was performed on differentially expressed genes. Significantly enriched pathways related to A) ECM-receptor interactions linked to a “Hypertrophic Cardiomyopathy” (HCM) pathway, B) TCA cycle and C) the cell cycle. Green = up-regulated, red = down-regulated in tibiae from aged relative to young mice.
